D-tagatose 6-phosphate degradation in Streptococcus pyogenes serotype M6 (strain ATCC BAA-946 / MGAS10394)

Class: Carbohydrate metabolism

Sub-pathway: D-glyceraldehyde 3-phosphate and glycerone phosphate from D-tagatose 6-phosphate
Step 1 of 2: Tagatose-6-phosphate kinase, gene lacC (M6_Spy1645), UniProt Q5X9Y3, EC 2.7.1.144
  D-tagatofuranose 6-phosphate + ATP = D-tagatofuranose 1,6-bisphosphate + ADP + H(+) [RHEA:12420]
  Evidence for the pathway: by sequence model
Step 2 of 2: Tagatose 1,6-diphosphate aldolase 1, gene lacD1 (M6_Spy1444), UniProt Q5XAI4, EC 4.1.2.40
  D-tagatofuranose 1,6-bisphosphate = D-glyceraldehyde 3-phosphate + dihydroxyacetone phosphate [RHEA:22948]
  Evidence for the pathway: by sequence model
Step 2 of 2: Tagatose 1,6-diphosphate aldolase 2, gene lacD2 (M6_Spy1644), UniProt Q5X9Y4, EC 4.1.2.40
  D-tagatofuranose 1,6-bisphosphate = D-glyceraldehyde 3-phosphate + dihydroxyacetone phosphate [RHEA:22948]
  Evidence for the pathway: by sequence model
